Receptor class 2B
Organism: Homo sapiens
Source: UniProt family, subfamily

Members (4):
1. PTPRK, PTPRM, PTPRT, PTPRU